MNXR199095: 3'-phosphoadenylyl-sulfate:lactosylceramide 3'-sulfotransferase

Reaction: adenosine 3',5'-bisphosphate + beta-D-3-sulfogalactosyl-(1->4)-beta-D-glucosyl-(1<->1')-N-acylsphing-4-enine = 3'-phosphoadenylyl sulfate + Lactosylceramide
Not balanced or not checked.
Compounds:
- adenosine 3',5'-bisphosphate (MNXM1103458; chebi:58343), C10H11N5O10P2, charge -4, SMILES NC1=NC=NC2=C1N=CN2[C@@H]1O[C@H](COP(=O)([O-])[O-])[C@@H](OP(=O)([O-])[O-])[C@H]1O
- beta-D-3-sulfogalactosyl-(1->4)-beta-D-glucosyl-(1<->1')-N-acylsphing-4-enine (MNXM738649; chebi:78426), C31H55NO16S*, charge -1, SMILES [*]C(=O)N[C@@H](CO[C@@H]1O[C@H](CO)[C@@H](O[C@@H]2O[C@H](CO)[C@H](O)[C@H](OS(=O)(=O)[O-])[C@H]2O)[C@H](O)[C@H]1O)[C@H](O)/C=C/CCCCCCCCCCCCC
- 3'-phosphoadenylyl sulfate (MNXM1104555; chebi:58339), C10H11N5O13P2S, charge -4, SMILES NC1=NC=NC2=C1N=CN2[C@@H]1O[C@H](COP(=O)([O-])OS(=O)(=O)[O-])[C@@H](OP(=O)([O-])[O-])[C@H]1O
- Lactosylceramide (MNXM1108012; keggC:C01290), C31H56NO13*, charge 0, SMILES [*]C(=O)N[C@@H](CO[C@@H]1O[C@H](CO)[C@@H](O[C@@H]2O[C@H](CO)[C@H](O)[C@H](O)[C@H]2O)[C@H](O)[C@H]1O)[C@H](O)/C=C/CCCCCCCCCCCCC
EC numbers: 2.8.2.11 (galactosylceramide sulfotransferase)

The same reaction in each source database:
- KEGG R12960 (3'-phosphoadenylyl-sulfate:lactosylceramide 3'-sulfotransferase): 3'-Phosphoadenylyl sulfate + Lactosylceramide <=> Adenosine 3',5'-bisphosphate + Lactosylceramide sulfate
